A KEGG ortholog group

## Reactions catalysed
* ATP + 1D-myo-Inositol 1,3,4-trisphosphate <=> ADP + 1D-myo-Inositol 1,3,4,5-tetrakisphosphate (R03428)
* ATP + 1D-myo-Inositol 1,3,4-trisphosphate <=> ADP + 1D-myo-Inositol 1,3,4,6-tetrakisphosphate (R03429)

## Pathways
* Inositol phosphate metabolism (map00562)
* Metabolic pathways (map01100)

## Modules
* Inositol phosphate metabolism, Ins(1,3,4)P3 => phytate (M00132)

## Functional classification
* Enzymes > 2. Transferases > 2.7  Transferring phosphorus-containing groups > 2.7.1  Phosphotransferases with an alcohol group as acceptor > 2.7.1.159  this ortholog

Name of this ortholog: inositol-1,3,4-trisphosphate 5/6-kinase
KEGG ortholog K01765
Symbol: ITPK4
EC: 2.7.1.159

## Genes in model organisms
* Arabidopsis thaliana (thale cress): ITPK4
* Oryza sativa japonica (Japanese rice): 136351723

## Cross-references
* GO: 0052726 0052725

## References
* Sweetman D et al. Arabidopsis thaliana inositol 1,3,4-trisphosphate 5/6-kinase 4 (AtITPK4) is an outlier to a family of ATP-grasp fold proteins from Arabidopsis. FEBS Lett 581:4165-71 (2007) doi:10.1016/j.febslet.2007.07.046
